A KEGG ortholog group

## Reactions catalysed
* ATP <=> 3',5'-Cyclic AMP + Diphosphate (R00089)
* GTP <=> 3',5'-Cyclic GMP + Diphosphate (R00434)

## Pathways
* Purine metabolism (map00230)
* Metabolic pathways (map01100)
* Endocrine resistance (map01522)
* Rap1 signaling pathway (map04015)
* Calcium signaling pathway (map04020)
* cGMP-PKG signaling pathway (map04022)
* cAMP signaling pathway (map04024)
* Chemokine signaling pathway (map04062)
* Phospholipase D signaling pathway (map04072)
* Hormone signaling (map04081)
* Neuroactive ligand signaling (map04082)
* Oocyte meiosis (map04114)
* Longevity regulating pathway (map04211)
* Longevity regulating pathway - multiple species (map04213)
* Adrenergic signaling in cardiomyocytes (map04261)
* Vascular smooth muscle contraction (map04270)
* Apelin signaling pathway (map04371)
* Gap junction (map04540)
* Platelet activation (map04611)
* Circadian entrainment (map04713)
* Thermogenesis (map04714)
* Retrograde endocannabinoid signaling (map04723)
* Glutamatergic synapse (map04724)
* Cholinergic synapse (map04725)
* GABAergic synapse (map04727)
* Taste transduction (map04742)
* Inflammatory mediator regulation of TRP channels (map04750)
* map04900 (map04900)
* Insulin secretion (map04911)
* GnRH signaling pathway (map04912)
* Ovarian steroidogenesis (map04913)
* Progesterone-mediated oocyte maturation (map04914)
* Estrogen signaling pathway (map04915)
* Melanogenesis (map04916)
* Thyroid hormone synthesis (map04918)
* Oxytocin signaling pathway (map04921)
* Regulation of lipolysis in adipocytes (map04923)
* Aldosterone synthesis and secretion (map04925)
* Relaxin signaling pathway (map04926)
* Cortisol synthesis and secretion (map04927)
* Parathyroid hormone synthesis, secretion and action (map04928)
* Cushing syndrome (map04934)
* Growth hormone synthesis, secretion and action (map04935)
* Salivary secretion (map04970)
* Gastric acid secretion (map04971)
* Pancreatic secretion (map04972)
* Bile secretion (map04976)
* Morphine addiction (map05032)
* Human cytomegalovirus infection (map05163)
* Human T-cell leukemia virus 1 infection (map05166)
* Pathways in cancer (map05200)
* Chemical carcinogenesis - receptor activation (map05207)
* Dilated cardiomyopathy (map05414)

## Functional classification
* Enzymes > 4. Lyases > 4.6  Phosphorus-oxygen lyases > 4.6.1  Phosphorus-oxygen lyases (only sub-subclass identified to date) > 4.6.1.1  adenylate cyclase

The ortholog described above: adenylate cyclase 4
KEGG ortholog K08044
Symbol: ADCY4
EC: 4.6.1.1

## Genes in model organisms
* Homo sapiens (human): ADCY4
* Mus musculus (house mouse): Adcy4
* Rattus norvegicus (rat): Adcy4

## Cross-references
* GO: 0004016

## References
* Ludwig MG and Seuwen K. Characterization of the human adenylyl cyclase gene family: cDNA, gene structure, and tissue distribution of the nine isoforms. J Recept Signal Transduct Res 22:79-110 (2002) doi:10.1081/RRS-120014589
